CBX7 (Homo sapiens): relations recorded in Comparative Toxicogenomics Database
Gene-to-gene relations here were derived automatically, often by joining two papers through a shared chemical. They need not mean that one gene acts on the other.

CBX7 changes the state of AKT1 [PMID 32621571].
CBX7 controls expression of CDKN2A [PMID 32621571].
CBX7 has its expression controlled by INS [PMID 28628672]; NOG [PMID 27188386]; TGFB1 [PMID 30165855].
CBX7 has its state changed by AQP7 [PMID 11972053, 32406909]; AQP9 [PMID 11972053, 19341753, 32406909]; AS3MT [PMID 28537708, 32406909]; CTSL [PMID 23968587, 32406909]; GSTO1 [PMID 16930657, 32406909]; PNP [PMID 12928150, 19248796, 32406909]; SLCO1B1 [PMID 16479312, 32406909].
CBX7 is affected by 17beta-estradiol [PMID 30165855]; 3-isobutyl-1-methyl-7H-xanthine [PMID 28628672]; Arsenic Trioxide [PMID 22521957]; CGP 52608 [PMID 28238834]; N(alpha)-methyl-L-tryptophan [PMID 31054353]; Resveratrol [PMID 23557933, 32621571]; Selenium [PMID 19244175]; Vitamin E [PMID 19244175]; acrylamide [PMID 32763439]; all-trans-retinoic acid [PMID 23724009]; arsenite(3-) [PMID 32406909]; benzo[a]pyrene [PMID 22316170, 26238291, 27901495, 34015484]; bisphenol A [PMID 25047013, 25181051, 28628672, 31601247]; cisplatin [PMID 27392435]; copper(II) sulfate [PMID 19549813]; cyclosporin A [PMID 20106945]; dexamethasone [PMID 28628672]; dorsomorphin [PMID 27188386]; doxorubicin [PMID 29803840]; ethyl methanesulfonate [PMID 23649840]; hydralazine [PMID 17183730]; hydrogen peroxide [PMID 20044591]; indometacin [PMID 28628672]; iron dichloride [PMID 35984750]; nickel atom [PMID 24768652, 25583101].
CBX7 is affected by ozone [PMID 35430440]; paracetamol [PMID 21420995]; phenobarbital [PMID 19159669]; phenylmercury acetate [PMID 26272509, 27188386]; temozolomide [PMID 31758290]; thimerosal [PMID 27188386]; trichostatin A [PMID 24935251]; urethane [PMID 28818685]; valproic acid [PMID 17183730, 24935251, 25979313, 29154799].
CBX7 is in a complex with G3BP1; RORA.